Organism: Escherichia coli str. K-12 substr. MG1655
Source: Abasy Atlas

Activated targets (50):
- fumB (b4122), fumarase B monomer: strong evidence
- gadE (b3512), GadE DNA-binding transcriptional activator: strong evidence
- gadF, ncRNA: strong evidence
- gadA (b3517), glutamate decarboxylase A subunit: strong evidence
- gadX (b3516), GadX DNA-binding transcriptional dual regulator: strong evidence
- moeB (b0826), molybdopterin-synthase adenylyltransferase: strong evidence
- hemA (b1210), glutamyl-tRNA reductase: strong evidence
- moeA (b0827), molybdopterin molybdenumtransferase: strong evidence
- ybdN (b0602), conserved protein: strong evidence
- appC (b0978), cytochrome bd-II terminal oxidase subunit I: strong evidence
- xylR (b3569), XylR transcriptional activator: strong evidence
- appB (b0979), cytochrome bd-II terminal oxidase subunit II: strong evidence
- cydA (b0733), cytochrome bd-I terminal oxidase subunit I: strong evidence
- cydB (b0734), cytochrome bd-I terminal oxidase subunit II: strong evidence
- cydC (b0886), glutathione / L-cysteine efflux transporter - CydC subunit: strong evidence
- cydD (b0887), glutathione / L-cysteine efflux transporter - CydD subunit: strong evidence
- caiT (b0040), L-carnitine:gamma-butyrobetaine antiporter: strong evidence
- prfA (b1211), peptide chain release factor RF1: strong evidence
- dcuC (b0621), dicarboxylate transporter DcuC: strong evidence
- caiC (b0037), carnitine-CoA ligase: strong evidence
- caiB (b0038), CaiB monomer: strong evidence
- caiA (b0039), crotonobetainyl-CoA reductase: strong evidence
- grcA (b2579), stress-induced alternate pyruvate formate-lyase subunit: strong evidence
- caiE (b0035), predicted acyl transferase: strong evidence
- dpiB (b0619), DpiB sensory histidine kinase: strong evidence
- dpiA (b0620), DpiA: strong evidence
- caiD (b0036), crotonobetainyl-CoA hydratase: strong evidence
- appY (b0564), AppY DNA-binding transcriptional activator: strong evidence
- appX (b4592), small outer membrane protein: strong evidence
- prmC (b1212), protein-(glutamine-N5) methyltransferase: strong evidence
- pflB (b0903), PflB: strong evidence
- treC (b4239), trehalose-6-phosphate hydrolase: strong evidence
- focA (b0904), formate channel FocA: strong evidence
- iraM (b1160), inhibitor of σS proteolysis: strong evidence
- appA (b0980), AppA: strong evidence
- rutC (b1010), predicted aminoacrylate peracid reductase: strong evidence
- rutB (b1011), peroxyureidoacrylate / ureidoacrylate amido hydrolase: strong evidence
- rutA (b1012), pyrimidine oxygenase: strong evidence
- rutG (b1006), uracil:H+ symporter RutG: strong evidence
- rutF (b1007), flavin reductase: strong evidence
- rutE (b1008), predicted malonic semialdehyde reductase: strong evidence
- rutD (b1009), predicted aminoacrylate hydrolase: strong evidence
- treB (b4240), trehalose PTS permease - TreB subunit: strong evidence
- ackA (b2296), acetate kinase: strong evidence
- hyaB (b0973), hydrogenase 1, large subunit: strong evidence
- hyaC (b0974), hydrogenase 1, b-type cytochrome subunit: strong evidence
- hyaA (b0972), hydrogenase 1, small subunit: strong evidence
- hyaF (b0977), protein involved in nickel incorporation into hydrogenase 1 proteins: strong evidence
- hyaD (b0975), protein involved in processing of HyaA and HyaB proteins: strong evidence
- hyaE (b0976), protein involved in quality control of HyaA: strong evidence

Repressed targets (121):
- rhaT (b3907), rhamnose / lyxose:H+ symporter: strong evidence
- sroD, SroD: strong evidence
- acnB (b0118), bifunctional aconitate hydratase 2 and 2-methylisocitrate dehydratase: strong evidence
- acnA (b1276), aconitate hydratase 1: strong evidence
- fadB (b3846), dodecenoyl-CoA δ-isomerase, enoyl-CoA hydratase, 3-hydroxybutyryl-CoA epimerase, 3-hydroxyacyl-CoA dehydrogenase: strong evidence
- fadA (b3845), 3-ketoacyl-CoA thiolase: strong evidence
- fadE (b0221), acyl-CoA dehydrogenase: strong evidence
- fadD (b1805), FadD: strong evidence
- fadJ (b2341), FadJ monomer: strong evidence
- fadI (b2342), FadI monomer: strong evidence
- fadH (b3081), 2,4-dienoyl-CoA reductase: strong evidence
- ydeA (b1528), arabinose efflux transporter: strong evidence
- aldA (b1415), AldA: strong evidence
- fadL (b2344), long-chain fatty acid outer membrane porin; bacteriophage T2 receptor: strong evidence
- ompW (b1256), OmpW, outer membrane protein: strong evidence
- fumA (b1612), fumarase A monomer: strong evidence
- fumC (b1611), fumarase C monomer: strong evidence
- cyoC (b0430), cytochrome bo terminal oxidase subunit III: strong evidence
- cyoA (b0432), cytochrome bo terminal oxidase subunit II: strong evidence
- ptsG (b1101), glucose PTS permease - PtsG subunit: strong evidence
- ssb (b4059), ssDNA-binding protein: strong evidence
- nuoB (b2287), NADH:ubiquinone oxidoreductase, chain B: strong evidence
- nuoC (b2286), NADH:ubiquinone oxidoreductase, chain CD: strong evidence
- nuoA (b2288), NADH:ubiquinone oxidoreductase, membrane subunit A: strong evidence
- nuoF (b2284), NADH:ubiquinone oxidoreductase, chain F: strong evidence
- nuoG (b2283), NADH:ubiquinone oxidoreductase, chain G: strong evidence
- nuoJ (b2280), NADH:ubiquinone oxidoreductase, membrane subunit J: strong evidence
- nuoK (b2279), NADH:ubiquinone oxidoreductase, membrane subunit K: strong evidence
- nuoH (b2282), NADH:ubiquinone oxidoreductase, membrane subunit H: strong evidence
- nuoI (b2281), NADH:ubiquinone oxidoreductase, chain I: strong evidence
- nuoN (b2276), NADH:ubiquinone oxidoreductase, membrane subunit N: strong evidence
- nuoL (b2278), NADH:ubiquinone oxidoreductase, membrane subunit L: strong evidence
- nuoM (b2277), NADH:ubiquinone oxidoreductase, membrane subunit M: strong evidence
- mdh (b3236), malate dehydrogenase: strong evidence
- rplV (b3315), 50S ribosomal subunit protein L22: strong evidence
- rplW (b3318), 50S ribosomal subunit protein L23: strong evidence
- dctA (b3528), C4 dicarboxylate / orotate:H+ symporter: strong evidence
- rmf (b0953), ribosome modulation factor: strong evidence
- rplD (b3319), 50S ribosomal subunit protein L4: strong evidence
- rplB (b3317), 50S ribosomal subunit protein L2: strong evidence
- rplC (b3320), 50S ribosomal subunit protein L3: strong evidence
- uvrA (b4058), excision nuclease subunit A: strong evidence
- rpoS (b2741), RNA polymerase, sigma S (sigma 38) factor: strong evidence
- betA (b0311), choline dehydrogenase: strong evidence
- nuoE (b2285), NADH:ubiquinone oxidoreductase, chain E: strong evidence
- oppA (b1243), peptide ABC transporter - periplasmic binding protein: strong evidence
- oppC (b1245), murein tripeptide ABC transporter / peptide ABC transporter - putative membrane subunit: strong evidence
- oppB (b1244), murein tripeptide ABC transporter / peptide ABC transporter - putative membrane subunit: strong evidence
- oppF (b1247), murein tripeptide ABC transporter / peptide ABC transporter - putative ATP binding subunit: strong evidence
- ndh (b1109), NADH:ubiquinone oxidoreductase II: strong evidence
- gatD (b2091), galactitol-1-phosphate dehydrogenase: strong evidence
- fnr (b1334), FNR: strong evidence
- ymjE, protein YmjE: strong evidence
- b4450, ncRNA: strong evidence
- gltA (b0720), citrate synthase monomer: strong evidence
- glcE (b4468), glycolate oxidase, predicted FAD-binding subunit: strong evidence
- glcF (b4467), glycolate oxidase, predicted iron-sulfur subunit: strong evidence
- glcG (b2977), conserved protein: strong evidence
- glcA (b2975), glycolate / lactate:H+ symporter: strong evidence
- glcB (b2976), malate synthase G: strong evidence
- oppD (b1246), murein tripeptide ABC transporter / peptide ABC transporter - putative ATP binding subunit: strong evidence
- citX (b0614), apo-citrate lyase phosphoribosyl-dephospho-CoA transferase: strong evidence
- lldR (b3604), LldR transcriptional repressor: strong evidence
- rpsC (b3314), 30S ribosomal subunit protein S3: strong evidence
- sodA (b3908), SodA: strong evidence
- rpsJ (b3321), 30S ribosomal subunit protein S10: strong evidence
- rpsS (b3316), 30S ribosomal subunit protein S19: strong evidence
- rpsQ (b3311), 30S ribosomal subunit protein S17: strong evidence
- citC (b0618), citrate lyase synthetase: strong evidence
- citD (b0617), citrate lyase, acyl carrier γ subunit: strong evidence
- citE (b0616), citrate lyase, citryl-ACP lyase β subunit: strong evidence
- citF (b0615), citrate lyase, citrate-ACP transferase α subunit: strong evidence
- citG (b0613), triphosphoribosyl-dephospho-CoA synthase: strong evidence
- hybG (b2990), hydrogenase 2 accessory protein: strong evidence
- hybF (b2991), protein involved with the maturation of hydrogenases 1 and 2: strong evidence
- hybE (b2992), hydrogenase 2-specific chaperone: strong evidence
- hybD (b2993), predicted maturation peptidase for hydrogenase 2: strong evidence
- hybC (b2994), hydrogenase 2, large subunit: strong evidence
- hybB (b2995), predicted hydrogenase 2 cytochrome b type component: strong evidence
- hybO (b2997), hydrogenase 2, small subunit: strong evidence
- cadA (b4131), CadA: strong evidence
- cadB (b4132), cadaverine:H+ symporter/lysine:cadaverine antiporter: strong evidence
- puuB (b1301), γ-glutamylputrescine oxidase: strong evidence
- puuC (b1300), γ-glutamyl-γ-aminobutyraldehyde dehydrogenase: strong evidence
- puuA (b1297), glutamate-putrescine ligase: strong evidence
- puuD (b1298), γ-glutamyl-γ-aminobutyrate hydrolase: strong evidence
- puuE (b1302), 4-aminobutyrate aminotransferase: strong evidence
- rplP (b3313), 50S ribosomal subunit protein L16: strong evidence
- puuR (b1299), PuuR DNA-binding transcriptional repressor: strong evidence
- puuP (b1296), putrescine:H+ symporter PuuP: strong evidence
- ubiC (b4039), chorismate lyase: strong evidence
- ubiA (b4040), 4-hydroxybenzoate octaprenyltransferase: strong evidence
- betT (b0314), choline:H+ symporter: strong evidence
- gatY (b2096), GatY: strong evidence
- gatZ (b2095), putative tagatose-1,6-bisphosphate aldolase 2 chaperone: strong evidence
- cyoB (b0431), cytochrome bo terminal oxidase subunit I: strong evidence
- cyoE (b0428), heme O synthase: strong evidence
- cyoD (b0429), cytochrome bo terminal oxidase subunit IV: strong evidence
- gatB (b2093), galactitol PTS permease - GatB subunit: strong evidence
- gatC (b2092), galactitol PTS permease - GatC subunit: strong evidence
- aceK (b4016), AceK: strong evidence
- hybA (b2996), hydrogenase 2 4Fe-4S ferredoxin-type component: strong evidence
- glpD (b3426), GlpD: strong evidence
- aceB (b4014), malate synthase A: strong evidence
- aceA (b4015), isocitrate lyase monomer: strong evidence
- aceF (b0115), AceF: strong evidence
- aceE (b0114), subunit of E1p component of pyruvate dehydrogenase complex: strong evidence
- gatA (b2094), galactitol PTS permease - GatA subunit: strong evidence
- rsd (b3995), regulator of σ70 (σD), stationary phase protein: strong evidence
- icd (b1136), Icd: strong evidence
- lldP (b3603), (R)-lactate / (S)-lactate / glycolate:H+ symporter LldP: strong evidence
- lldD (b3605), L-lactate dehydrogenase: strong evidence
- glcD (b2979), glycolate oxidase, predicted FAD-linked subunit: strong evidence
- rpmC (b3312), 50S ribosomal subunit protein L29: strong evidence
- betB (b0312), BetB: strong evidence
- glpA (b2241), anaerobic glycerol-3-phosphate dehydrogenase subunit A: strong evidence
- glpC (b2243), anaerobic glycerol-3-phosphate dehydrogenase subunit C: strong evidence
- glpB (b2242), anaerobic glycerol-3-phosphate dehydrogenase subunit B: strong evidence
- betI (b0313), BetI DNA-binding transcriptional repressor: strong evidence
- lpd (b0116), E3 monomer: strong evidence
- tpx (b1324), lipid hydroperoxide peroxidase: strong evidence

Targets with both effects (9):
- sdhX, ncRNA: strong evidence
- sdhD (b0722), succinate:quinone oxidoreductase, membrane protein SdhC: strong evidence
- sdhA (b0723), succinate:quinone oxidoreductase, FAD binding protein: strong evidence
- sdhC (b0721), succinate:quinone oxidoreductase, membrane protein SdhC: strong evidence
- sdhB (b0724), succinate:quinone oxidoreductase, iron-sulfur cluster binding protein: strong evidence
- sucA (b0726), subunit of E1(0) component of 2-oxoglutarate dehydrogenase: strong evidence
- sucC (b0728), succinyl-CoA synthetase, β subunit: strong evidence
- sucB (b0727), SucB: strong evidence
- sucD (b0729), succinyl-CoA synthetase, α subunit: strong evidence

Regulon: arcA regulon
Regulator gene: b4401, DNA-binding transcriptional dual regulator ArcA
